Paper: PMC12477711
Pathway figure: Reaction pathway of aryl diazonium salts
